ATP2 (SGD:S000003882)
Organism: Saccharomyces cerevisiae S288C
Type: Gene Ontology causal activity model

Annotated activities:
- ATP2 acts in proton motive force-driven ATP synthesis [mutant phenotype: PMID 2529856]
- ATP2 has proton-transporting ATPase activity, rotational mechanism [mutant phenotype: PMID 2529856]
Other statements:
- ATP2 (contributes to ATP hydrolysis activity) [direct assay: PMID 18722382]
- ATP2 (contributes to proton-transporting ATP synthase activity, rotational mechanism) [mutant phenotype: PMID 6225776]
- ATP2 (located in mitochondrion) [high throughput direct assay: PMID 24769239]
- ATP2 (part of proton-transporting ATP synthase complex) [direct assay: PMID 15294286]